MNXR144434: (S)-mandelate dehydrogenase

Reaction: FMNH2 + 2 H(+) + 3-phenylpyruvate = FMN + (R)-3-phenyllactate
Mass and charge balanced.
EC numbers: 1.1.99.31 ((S)-mandelate dehydrogenase)

The same reaction in each source database:
- SABIO-RK 6576: Riboflavin-5-phosphate + Phenyllactate = Phenylpyruvate + Reduced FMN
